# sulfoacetaldehyde dehydrogenase
EC 1.2.1.73
Class: Oxidoreductases > Acting on the aldehyde or oxo group of donors > With NAD+ or NADP+ as acceptor
Systematic name: 2-sulfoacetaldehyde:NAD+ oxidoreductase
Also called: SafD

Reaction:
* 2-sulfoacetaldehyde + H2O + NAD+ = sulfoacetate + NADH + 2 H+

Reactions in KEGG:
* Sulfoacetaldehyde + NAD+ + H2O <=> Sulfoacetate + NADH + H+ (R06980)

Substrates:
* 2-sulfoacetaldehyde; H2O; NAD+

Products:
* sulfoacetate; NADH; H+

Pathways:
* Taurine and hypotaurine metabolism (map00430)

Comment:
* This reaction is part of a bacterial pathway that can utilize the amino group of taurine as a sole source of nitrogen for growth. At physiological concentrations, NAD+ cannot be replaced by NADP+. The enzyme is specific for sulfoacetaldehyde, as formaldehyde, acetaldehyde, betaine aldehyde, propanal, glyceraldehyde, phosphonoacetaldehyde, glyoxylate, glycolaldehyde and 2-oxobutyrate are not substrates.

Orthologs:
* sulfoacetaldehyde dehydrogenase (safD, K19699)

History:
* EC 1.2.1.73 created 2008

References:
* Krejcik Z et al. Sulfoacetate released during the assimilation of taurine-nitrogen by Neptuniibacter caesariensis: purification of sulfoacetaldehyde dehydrogenase. Arch Microbiol 190:159-68 (2008) PMID:18506422
